SF3B1 (Homo sapiens): relations recorded in PhosphoSitePlus

SF3B1 has its phosphorylation controlled by CDK2 [PMID 12105215, 15302935, 16964243, 17924679, 18212344, 18220336 and 46 more]; DYRK1A [PMID 16512921, 18669648, 19276368, 19413330, 19690332, 19796173 and 24 more]; DYRK1B [PMID 16512921, 19276368, 19690332, 19796173, 20363803, 20686112 and 14 more].